Pathway figure: Interactions among purinergic signaling (AVP), and AVP and prostanoid (PGE2) systems in medullary collecting duct principal cell under normal conditions (left), and how they are deranged in acquired NDI (right)
Paper: Targeting Renal Purinergic Signalling for the Treatment of Lithium-induced Nephrogenic Diabetes Insipidus. B. K. Kishore, et al. Acta Physiol (Oxf). ;214(2):176-188. PMC4430398, F2
Possible Homo sapiens genes, matched automatically to the figure's text: AVPR2, AVP, IFNAR1, NLRP3, ATP8A2, P2RY2

Caption: Interactions among purinergic signaling (AVP), and AVP and prostanoid (PGE2) systems in medullary collecting duct principal cell under normal conditions (left), and how they are deranged in acquired NDI (right). (−) and (+) signs denote inhibition and stimulation, respectively. X marks indicate blocked pathways. Thicker arrows indicate accentuation of pathways. Thinner arrows indicate attenuation of pathways. Black arrow stands for the pathway already known in the literature. Red arrows stand for the pathways deciphered and reported by us. For the details of the pathways marked by A, B, C, D and E, please refer to the relevant section of the text. (reproduced with permission, from , Purinergic Signalling 5:491–499).
